CCA1 (SGD:S000000970)
GO-CAM causal activity model. Organism: Saccharomyces cerevisiae S288C.

Annotated activities:
- CCA1 has ATP:3'-cytidine-cytidine-tRNA adenylyltransferase activity [direct assay: PMID 23872483]
- CCA1 has CC tRNA cytidylyltransferase activity [direct assay: PMID 23872483]
- CCA1 has CCA tRNA nucleotidyltransferase activity; occurs in mitochondrial matrix [direct assay: PMID 1634528]
- CCA1 acts in tRNA 3'-terminal CCA addition [direct assay: PMID 1634528]
Other statements:
- CCA1 (located in mitochondrial matrix) [direct assay: PMID 1634528]
- CCA1 (located in mitochondrion) [high throughput direct assay: PMID 16823961]